A microbial biotransformation rule
Aerobic Likelihood: Neutral
EAWAG-BBD Reaction(s):
- 4-Hydroxyphenylacetate (Oc1ccc(CC([O-])=O)cc1) + NADH + O2 => Homogentisate (Oc1ccc(O)c(CC([O-])=O)c1) + NAD+ + OH-; catalysed by 4-hydroxyphenylacetate 1-hydroxylase (EC 1.14.13.18); reference: Hareland WA, Crawford RL, Chapman PJ, Dagley S. J Bacteriol (1975) 121(1): 272-85.
- 4-Hydroxyphenylpyruvate (Oc1ccc(CC(=O)C([O-])=O)cc1) + O2 => Homogentisate (Oc1ccc(O)c(CC([O-])=O)c1) + CO2; catalysed by 4-hydroxyphenylpyruvate dioxygenase (EC 1.13.11.27); rule bt0082: 2-Ketocarboxylate to Carboxylate + CO2; reference: Ruetschi U, Odelhog B, Lindstedt S, Barros-Soderling J, Persson B, Jornvall H. Eur J Biochem (1992) 205(2): 459-66.
Enzymes whose known reactions match this rule in silico (enviLink): 4-hydroxyphenylacetate 1-monooxygenase (EC 1.14.13.18).

Rule bt0234: 2,5-unsubstituted 4-Hydroxyphenylacetate derivative -> 2,5-Dihydroxyphenylacetate derivative.